Riboflavin biosynthesis in Methanothermus fervidus (strain ATCC 43054 / DSM 2088 / JCM 10308 / V24 S)

Class: Cofactor biosynthesis

Member: 2-amino-5-formylamino-6-ribosylaminopyrimidin-4(3H)-one 5'-monophosphate deformylase, gene arfB (Mfer_1218), UniProt E3GWT5, EC 3.5.1.102
  2-amino-5-formylamino-6-(5-phospho-D-ribosylamino)pyrimidin-4(3H)-one + H2O = 2,5-diamino-6-(1-D-ribosylamino)pyrimidin-4(3H)-one 5'-phosphate + formate + H(+) [RHEA:27282]
  Cofactors: Fe(2+), Zn(2+)
  Evidence for the pathway: by sequence model
